# 3-hydroxypropionate:CoA ligase (AMP-forming)
KEGG reaction R09286

Equation
3-Hydroxypropionyl-CoA + Diphosphate + AMP <=> 3-Hydroxypropanoate + CoA + ATP

Compounds
  ATP (C00002, C10H16N5O13P3)
  CoA (C00010, C21H36N7O16P3S)
  Diphosphate (C00013, H4P2O7)
  AMP (C00020, C10H14N5O7P)
  3-Hydroxypropanoate (C01013, C3H6O3)
  3-Hydroxypropionyl-CoA (C05668, C24H40N7O18P3S)

Substrate-product pairs
  CoA / 3-Hydroxypropionyl-CoA (RC00004)
  3-Hydroxypropanoate / 3-Hydroxypropionyl-CoA (RC00014)

Pathways
  Other carbon fixation pathways (map00720)
  Metabolic pathways (map01100)
  Microbial metabolism in diverse environments (map01120)
  Carbon metabolism (map01200)

Modules
  Hydroxypropionate-hydroxybutylate cycle (M00375)
  3-Hydroxypropionate bi-cycle (M00376)

Enzymes
  3-hydroxypropionyl-CoA synthase (EC 6.2.1.36)

Orthologs
  acrylyl-CoA reductase (NADPH) / 3-hydroxypropionyl-CoA dehydratase / 3-hydroxypropionyl-CoA synthetase (K14469)
  3-hydroxypropionyl-coenzyme A synthetase (K15018)

Comment
  3-hydroxypropionyl-CoA synthetase

Cross-references
  RHEA: 26537
